MRPL14 (Homo sapiens): relations recorded in Comparative Toxicogenomics Database
Gene-to-gene relations here were derived automatically, often by joining two papers through a shared chemical. They need not mean that one gene acts on the other.

MRPL14 has its expression controlled by PIK3CA [PMID 20453058].
MRPL14 has its state changed by AQP7 [PMID 11972053, 32406909]; AQP9 [PMID 11972053, 19341753, 32406909]; AS3MT [PMID 28537708, 32406909]; CTSL [PMID 23968587, 32406909]; GSTO1 [PMID 16930657, 32406909]; PNP [PMID 12928150, 19248796, 32406909]; SLCO1B1 [PMID 16479312, 32406909].
MRPL14 is affected by CGP 52608 [PMID 28238834]; Delta(9)-tetrahydrocannabinol [PMID 29691375]; Lactic Acid [PMID 30851411]; aflatoxin B1 [PMID 27153756]; arsenite(3-) [PMID 32406909]; bisphenol A [PMID 31601247]; copper(II) sulfate [PMID 19549813]; ethyl methanesulfonate [PMID 23649840]; hydrogen peroxide [PMID 21179406]; lipopolysaccharide [PMID 31059760]; methyl methanesulfonate [PMID 23649840]; paracetamol [PMID 31059760]; pinosylvin [PMID 23333577]; pyrimidifen [PMID 33512557]; ribonucleotide; rotenone [PMID 33512557]; sodium arsenite [PMID 34032870]; tebufenpyrad [PMID 33512557]; valproic acid [PMID 29154799].
MRPL14 is in a complex with G3BP1; RORA.